rhamnosyltransferase 2 (rhlC, PA1130)

Organism: Pseudomonas aeruginosa PAO1
Location: Unknown
General function: glycolipid biosynthetic process
Specific function: transferase activity, transferase activity, transferring glycosyl groups